Organism: Homo sapiens

Regulation collected from pathway and interaction resources:
- XIAP (E3 ubiquitin-protein ligase XIAP) inhibits [this gene product] [BioGRID, HINT, InnateDB, SIGNOR; PMID 21869827, 28224479, 15029247, 21185211, 22185822, 29020630]
- PRKN (E3 ubiquitin-protein ligase parkin) inhibits [this gene product] [HPRD, SIGNOR; PMID 14559152, 22792159]
- AREL1 (Apoptosis-resistant E3 ubiquitin protein ligase 1) inhibits [this gene product] [SIGNOR; PMID 23479728]
- AR (Androgen receptor) regulates transcription of [this gene product] [HTRIdb; PMID 20610535]
- SP1 (Transcription factor Sp1) regulates transcription of [this gene product] [ORegAnno; PMID 25790304]
- Binding partners, no direction known: SEPTIN12 [HINT, IntAct, Lit-BM-17; PMID 25588830, 25775403, 33961781, 26186194]; [this gene product] [HINT, HPRD; PMID 15214843, 33639214]; SEPTIN8 [HINT, HPRD; PMID 15116257, 15214843]

Intercellular roles and location: intracellular, transmembrane

Target: SEPTIN4
Identifier: O43236
Protein name: Septin-4